Curated chemical-gene interactions, Comparative Toxicogenomics Database (part 1 of 7)
Organism: Homo sapiens

The compound results in increased expression of mRNA:
- ABCB6, ADM, ASNS, ATF4, ATF6, ATP13A3, ATP7A, BBC3, CCR7, CD14, CD86, CLEC7A, CXCL1, CXCL2, CXCR4, CYBA, CYBB, CYP1A1, CYTIP, DNAJB9, DUOXA1, EIF2AK3, ERN1, GCLM, HAVCR1, HSPA1B, IKBKG, INHBA, IRF1, ISG20, LY96, MALT1, MX1, NCF1, NCF2, NCF4, MT-ND1, MT-ND2, NDUFS1, NDUFV1, NFKBIA, NOC3L, NR1D1, NR4A3, PHLDA1, POR, PSAT1, RELA, RELB, RGS2, RRAD, SCO1, SCO2, SLC18B1, SLC31A1, SLC31A2, SLC3A2, SLC47A1, SLC7A1, SLC7A11, SRXN1, STAT1, TLR4, TRIB3, XBP1 (PMID 34097952)
- GFAP, MIR10A, MIR1290, MIR1304, MIR23A, MIR23C, MIR27A, MIR30C1, MIR3135A, MIR3142, MIR3175, MIR320E, MIR34C, MIR3654, MIR3686, MIR378B, MIR378E, MIR412, MIR4275, MIR4289, MIR4291, MIR4446, MIR4484, MIR4657, MIR4742, MIR4784, MIR484, MIR5586, MIR647, MIR767, MIR98, MIRLET7D, MIRLET7G, S100B, SYT1 (PMID 25314302)
- AKR1B10, ANKRD36B, ATF3, CAPN1, CAV2, CCN1, CD55, CHAC1, CREBRF, CSRNP1, DMRTA1, EXOSC5, FOSL1, HIF1A, HSD17B11, IGHMBP2, INSM1, MAFF, MAFG, MPZL1, NMRAL2P, PLK1, PPARGC1A, PPP1R15A, RASSF1, SOX1, SPAG7, TFAP2A, THRB, TOMM34, USP32P2, ZNF165 (PMID 35182771)
- ABL1, BAG1, BAG4, BFAR, BIK, BNIP3L, CASP1, CASP3, CASP7, CD40, CIDEA, CIDEB, CRADD, DAPK1, DFFA, FAS, FASLG, GADD45A, NAIP, RIPK2, TNF, TNFRSF10B, TNFRSF11B, TNFRSF9, TP53, TP53BP2, TRAF2, TRAF4 (PMID 18836921)
- ACTB, ANXA5, ATM, CASP10, CASP8, CCNC, CDKN1A, DDIT3, EGR1, GDF15, GSTM3, HSP90AA2P, HSPA5, HSPD1, HSPE1, IL18, IL1A, MDM2, NFKB1, NOS2, SERPINE1 (PMID 20883675)
- CACYBP, CTNNBIP1, CUL1, MIR1205, MIR138-2, MIR188, MIR20A, MIR2681, MIR29C, MIR302D, MIR30B, MIR4288, MIR4522, MIR548AU, MIR889, MIRLET7C, MIRLET7I, PPP2CB, PPP3CA, TCF7 (PMID 28619522)
- ADAMTS2, AMPD3, CD36, CDH11, CHI3L1, COL15A1, COL1A2, COL4A1, COL5A2, CSF1, CYP2B6, KYNU, MLKL, NR1H4, NR1I2, SPP1, SQSTM1, TLR3, VCAN (PMID 34681664)
- GPX5, GSTZ1, PRDX1, PRDX2, PRDX3, PRDX5, PTGS1, SOD3 (PMID 22996356)
- BAK1, BCL2A1, BCL2L1, BID, BNIP3, PMAIP1 (PMID 18056701)
- ATG12, ATG5, ATG7, BECN1, MAP1LC3B (PMID 27220436)
- BCL2, CXCL10, CXCL11, IL10, MMP9 (PMID 22230393)
- CEBPB, DDB2, DDIT4, NABP1, POLH (PMID 23613995)
- CCN2, HMOX1, TGFB1, VEGFA (PMID 15728566)
- ACTA2, HOTAIR, MMP2 (PMID 34364922)
- AGTR1, COL1A1, COL3A1 (PMID 20035857)
- CTSD, MITF, TFEB (PMID 33160981)
- ADIPOR1, ADIPOR2 (PMID 25945502)
- AGT, CMA1 (PMID 19969051)
- AHR, STAT2 (PMID 35641671)
- APP, PSEN1 (PMID 27793699)
- BAX, MIR34A (PMID 26074776)
- BDNF, GDNF (PMID 29454966)
- CASP9, CYCS (PMID 22736252)
- CD47, THBS1 (PMID 30419666)
- COL27A1, COL28A1 (PMID 33495402)
- CXCL8, IL6 (PMID 20506652)
- DUOX1, MUC5AC (PMID 25177032)
- GDF3, POU5F1 (PMID 30698896)
- IL1B, TLR9 (PMID 28363843)
- MT1E, MT1G (PMID 32870474)
- MT2A, SOD2 (PMID 14503839)
- RAB26, SNAP25 (PMID 35430322)
- ADAM17 (PMID 29495171)
- APOD (PMID 21688324)
- CAT (PMID 30243747)
- CCN4 (PMID 35387687)
- DNAJC3 (PMID 31966674)
- DUSP1 (PMID 23315990)
- GPX1 (PMID 18686095)
- GPX2 (PMID 10806356)
- JUN (PMID 7662713)
- LPO (PMID 24141985)
- MIR153 (PMID 24866057)
- MIR195 (PMID 23807224)
- MT3 (PMID 24060684)
- NEAT1 (PMID 31311324)
- NFE2L2 (PMID 22709784)
- NOS2 (PMID 19526292)
- NOX4 (PMID 20164675)
- NQO1 (PMID 17409708)
- PTGDS (PMID 22043816)
- PTGS2 (PMID 20851755)
- SCG3 (PMID 30280190)
- SNCA (PMID 32306690)
- SOD1 (PMID 16738222)
- TNC (PMID 34463846)
- UBB (PMID 26409479)
- CCN4 (PMID 37689312)

The compound results in decreased expression of mRNA:
- ALDH7A1, ASF1B, CAPS, CASP1, CDH8, CETN3, CIB1, COL12A1, COXFA4, CSF3R, CTTNBP2, CXCL14, DEPTOR, EDNRA, EPHX2, FBXO11, FKBP14, GBP1, H1-4, H2AC19, H2BC14, H2BC15, H2BC3, H2BC9, H3C10, HMMR, IFI44L, IGFBP7, MEST, MYBL1, MYBL2, NCAM1, NFYB, NT5DC2, NUP85, PDK4, PHLDA1, PRR15L, PSRC1, RMI1, SGK2, SPC25, TCF4, TOMM20, TRIM2, TUBA1B (PMID 35182771)
- BAD, BAK1, BAX, BCL10, BCL2, BCL2A1, BCL2L1, BCL2L10, BCL2L11, BCLAF1, BID, BIRC2, BIRC3, BIRC8, BNIP1, BNIP3, CARD6, CARD8, CASP10, CASP2, CASP5, CASP9, CD27, CD70, FADD, HRK, LTA, LTBR, MCL1, NOL3, PYCARD, TNFRSF10A, TNFRSF1A, TNFRSF21, TNFRSF25, TNFSF8, TRADD, TRAF3, XIAP (PMID 18836921)
- CCND2, CREBBP, DAAM2, FZD4, MIR147B, MIR183, MIR205, MIR2116, MIR25, MIR2682, MIR302A, MIR3136, MIR3152, MIR3606, MIR3667, MIR3976, MIR4299, MIR4421, MIR4423, MIR4445, MIR4450, MIR4468, MIR4475, MIR4508, MIR4657, MIR4709, MIR4788, MIR4795, MIR548AN, MIR548AO, MIR761, VANGL1 (PMID 28619522)
- MIR1184-1, MIR1284, MIR1321, MIR145, MIR208A, MIR3178, MIR3182, MIR3646, MIR3675, MIR3679, MIR371B, MIR4305, MIR4308, MIR4456, MIR4521, MIR4524B, MIR491, MIR498, MIR5196, MIR519E, MIR574, MIR589, MIR944, NES, NEUROG1, SOX1 (PMID 25314302)
- ATAD5, ATP7B, CD24, CEACAM6, CLEC4D, DUOX2, ELANE, FCGR1A, MCM7, NEIL3, PADI4, PRKN, RGL4, S100A8, SLC27A3 (PMID 34097952)
- COL14A1, COL4A3, CYP7A1, FASN, LDLR, MLXIPL, SCD (PMID 34681664)
- CAT, HSPA1A, HSPA2, HSPB1, SOD1 (PMID 20883675)
- MIR22, MIR26B, MIR432, MIR579, MIR6807 (PMID 38460002)
- DHCR24, FOXM1, NUDT1, SCARA3 (PMID 23315990)
- CASP3, CASP8, SOD2 (PMID 26468117)
- CLSPN, PRMT6, TEX15 (PMID 23613995)
- GCLC, NFE2L2, NQO1 (PMID 24866057)
- OPRD1, OPRM1, PSMB1 (PMID 26498265)
- APAF1, SMN1 (PMID 17064354)
- APLN, SLC30A2 (PMID 32870474)
- CBS, CTH (PMID 30265375)
- CDH1, MIR17 (PMID 34364922)
- DNMT1, DNMT3A (PMID 31189234)
- NR1I3, TAT (PMID 26196221)
- AGTR2 (PMID 20035857)
- AKT1 (PMID 31966674)
- BDNF (PMID 26074776)
- GPX1 (PMID 30243747)
- MTF1 (PMID 35641671)
- PAX6 (PMID 30698896)
- PIK3R3 (PMID 24130211)
- SCG3 (PMID 22987761)
- SYT1 (PMID 39059605)

The compound results in increased expression of protein:
- AHSG, AK1, AKR1B1, ALDH1A1, ANXA5, ATAD3A, BTF3, CALD1, CAND1, CBX1, CCDC25, CCDC80, CFL1, CLU, CRIP2, CCN2, CTSA, CTSB, DNAJB4, EFEMP1, ENO1, ENO3, FBL, FHL2, FLNA, FSCN1, GLB1, GRN, GSTO1, GSTP1, HDGF, H4C1, H3C15, HMGB2, HNRNPK, IGF2BP1, IGFBP7, IQGAP1, LASP1, MARCKSL1, MMP2, MYH10, NEU1, PDLIM1, PDLIM5, PGD, PGK1, PGM3, PIR, POSTN, PPIA, PSAP, PTGR1, RPL10A, RRBP1, TFPI, U2AF1, VDAC2, WDR1 (PMID 34064677)
- CCL2, CCL5, CSF2, IL17A, IL1B, IL2, IL7, LTA, TIMP1, TNFRSF1A, TNFRSF1B (PMID 36108500)
- BAK1, BCL2A1, BCL2L1, BNIP3, PMAIP1 (PMID 18056701)
- CASP3, GDF3, GFAP, POU5F1, S100B (PMID 30698896)
- MYD88, TLR2, TLR4, TLR9, TRAF6 (PMID 27890776)
- ARL6IP5, POLB, XRCC1 (PMID 28428137)
- BBC3, BCL2L11, BID (PMID 18266926)
- CASP9, CSNK2A2, CYCS (PMID 26649146)
- DDIT3, EDEM1, HSPA5 (PMID 19735704)
- ICAM1, SOD1, SOD2 (PMID 10644010)
- IL6, NQO1, TNF (PMID 22493042)
- RAB26, SNAP25, SYT1 (PMID 35430322)
- SCGB1A1, SFTPA1, SFTPB (PMID 17174135)
- ACTA2, HIF1A (PMID 26781174)
- ADAM17, FN1 (PMID 29495171)
- ADIPOR1, ADIPOR2 (PMID 25945502)
- CD47, THBS1 (PMID 30419666)
- CMA1, TGFB1 (PMID 19969051)
- LAMP1, MAP1LC3A (PMID 22982048)
- RELA, TNC (PMID 34463846)
- RHO, ROCK1 (PMID 30088170)
- AGT (PMID 33737140)
- AGTR1 (PMID 20035857)
- APOD (PMID 21688324)
- APP (PMID 27793699)
- BAX (PMID 18253895)
- BECN1 (PMID 20929985)
- CAT (PMID 8317554)
- CCN2 (PMID 16767377)
- CCN4 (PMID 35387687)
- CDK8 (PMID 38460002)
- MT-CO2 (PMID 37028639)
- CXCL8 (PMID 24609059)
- DNM1L (PMID 28215578)
- HMOX1 (PMID 16263688)
- IL22 (PMID 37615264)
- MT3 (PMID 24060684)
- NFE2L2 (PMID 23546295)
- NOS2 (PMID 19526292)
- PARK7 (PMID 11697128)
- PINK1 (PMID 30144575)
- PTGDS (PMID 22043816)
- PTGS2 (PMID 20851755)
- SLC40A1 (PMID 37507096)
- SNCA (PMID 17934957)
- SQSTM1 (PMID 32306690)
- TH (PMID 26498265)
- TP53 (PMID 10969820)
- VIM (PMID 30265375)
- CCN4 (PMID 37689312)

The compound results in decreased expression of protein:
- AARS1, ATP5PD, ATP5MF, ATP5PO, BLVRB, COPG2, MT-CO2, DKK1, EDIL3, FASN, FBN2, GARS1, GGH, GRPEL1, HSPD1, HSPG2, LOX, LOXL2, MCAM, METTL1, MRPL19, MRPS27, NCEH1, NDUFA13, NDUFA5, NDUFA9, NDUFS2, NDUFS3, NDUFV1, NSDHL, OCIAD2, PBXIP1, PHB2, PLAT, PLOD2, PTX3, PXDN, QSOX1, RPL22L1, SEC11A, SSBP1, SSR4, STOML2, TUBA4A, TUBB6, UAP1, UQCRFS1, UXS1 (PMID 34064677)
- CLDN1, NEUROG1, OCLN, PAX6, SOX1 (PMID 30698896)
- CAT, SOD1, SOD2 (PMID 26468117)
- CBS, CDH1, CTH (PMID 30265375)
- DDX3X, GSK3A, GSK3B (PMID 28414160)
- GCLC, NFE2L2, NFKBIA (PMID 20851755)
- GPX4, KEAP1, SLC7A11 (PMID 37507096)
- AHR, NR1I2 (PMID 26196221)
- BECN1, PIK3C3 (PMID 32306690)
- DNMT1, DNMT3A (PMID 31189234)
- IL13, IL4 (PMID 36108500)
- SLC2A2, SYT1 (PMID 39059605)
- ABCC1 (PMID 26358524)
- ARL2 (PMID 23807224)
- BCL2 (PMID 26686574)
- CCND1 (PMID 30205152)
- GLUL (PMID 29454966)
- IL10 (PMID 22736252)
- PIK3R3 (PMID 24130211)
- PRDX6 (PMID 26447207)
- SFTPD (PMID 17503247)
- SQSTM1 (PMID 30144575)
- TJP1 (PMID 26781174)
- TOMM20 (PMID 32540480)

The compound results in increased phosphorylation of protein:
- SRSF3, SRSF4, SRSF5, SRSF6 (PMID 23613995)
- EIF2A, ERN1 (PMID 20929985)
- GSK3A, GSK3B (PMID 30205152)
- MAPK1, MAPK3 (PMID 22879928)
- MAPK8, MAPK9 (PMID 28474156)
- SMAD2, SMAD3 (PMID 30265375)
- EIF2AK3 (PMID 28986289)
- NFKBIA (PMID 25177032)
- PLCB2 (PMID 20164675)
- PRKN (PMID 33383311)
- RELA (PMID 37028639)
- TP53 (PMID 11369509)

The compound affects the expression of mRNA:
- COL3A1, COL5A1, MMP1, TGFB2 (PMID 34681664)
- GFAP, GLUL, S100B, SCG2 (PMID 29454966)
- CLEC6A, G0S2, IFIT1 (PMID 34097952)
- DTX1, JAG1, NOTCH1 (PMID 24053911)
- BAX, MTOR (PMID 27220436)
- HMOX1 (PMID 23546295)
- PPARG (PMID 35641671)

The compound results in increased expression of protein modified form:
- ATF6, EIF2AK3, EIF2S1, ERN1 (PMID 28986289)
- PRDX1, PRDX2, PRDX3 (PMID 11697128)
- CASP3, RELA (PMID 28363843)
- SMAD2, SMAD3 (PMID 27682480)
- AGT (PMID 19969051)
- PARP1 (PMID 27003823)
- SNCA (PMID 26409479)
- TARDBP (PMID 22879928)

The compound results in increased expression of mRNA alternative form:
- APAF1, CASP8, CASP9, LSM1, SMN1 (PMID 17064354)
- MKLN1, P4HB, RAP1B, UBE2G1 (PMID 38460002)
- SECISBP2, SMN2 (PMID 27111068)
- NEAT1 (PMID 31311324)

The compound results in increased activity of protein:
- SOD1, SOD2 (PMID 10644010)
- CAPN1 (PMID 24509835)
- CASP3 (PMID 11369509)
- CASP7 (PMID 24866057)
- CASP9 (PMID 18253895)
- JUN (PMID 28474156)
- NQO2 (PMID 22289031)
- ODC1 (PMID 7662713)
- PARP1 (PMID 24130211)
- RELA (PMID 20506652)

The compound affects the localization of protein:
- ELAVL1, TARDBP (PMID 22879928)
- SRSF1, SRSF2 (PMID 23613995)
- CTNNB1 (PMID 30205152)
- CYCS (PMID 20929985)
- HTRA2 (PMID 33383311)
- RELA (PMID 20506652)

The compound results in decreased activity of protein:
- ACO2 (PMID 15234109)
- BCHE (PMID 17364237)
- CAT (PMID 22736252)
- GSR (PMID 30185695)
- NR3C1 (PMID 26196221)
- PARK7 (PMID 36842454)
- SLC18A2 (PMID 33378168)

The compound results in increased cleavage of protein:
- BID, CASP8 (PMID 28414160)
- CASP3, CASP9 (PMID 22043816)
- ATF6 (PMID 28986289)
- GSDMD (PMID 38237652)
- PARP1 (PMID 17018646)

The compound results in increased secretion of protein:
- CXCL8, IL6 (PMID 20883675)
- IL1B, TNF (PMID 30088170)
- AGT (PMID 20035857)

The compound results in decreased phosphorylation of protein:
- MAPK1, MAPK3 (PMID 33592258)
- AKT1 (PMID 31966674)
- MTOR (PMID 17341480)
- RPS6KB1 (PMID 20929985)

The compound affects the expression of protein:
- CDH1, VIM (PMID 37689312)
- NFE2L2 (PMID 28428137)
- SCG2 (PMID 29454966)
- TFRC (PMID 37507096)

The compound results in increased oxidation of protein:
- PRDX1, PRDX3, TXN, TXN2 (PMID 21402726)
- TRX (PMID 17018646)

The compound affects the splicing of mRNA:
- APAF1, BIN1, ERCC1, HRAS (PMID 23613995)

The compound affects the phosphorylation of protein:
- AKT1, MAPK1, MAPK3 (PMID 28428137)

The compound results in decreased secretion of protein:
- FGF2, VEGFA (PMID 30698896)
- BDNF (PMID 26074776)

The compound results in increased expression of protein alternative form:
- PARK7 (PMID 14662519)
- SMN2 (PMID 27111068)
- SNCA (PMID 24509835)

The compound results in increased expression of:
- CXCL8 (PMID 8123758)
- DNMT3B (PMID 31189234)

The compound results in increased transport of protein:
- DIABLO, HTRA2 (PMID 30205152)

The compound deficiency results in increased degradation of protein:
- EIF4A1, EIF4H (PMID 30821613)

The compound affects the splicing of exon:
- SECISBP2, SMN2 (PMID 27111068)

The compound results in decreased expression of mRNA alternative form:
- CTNND1 (PMID 24912632)

The compound affects the localization of protein modified form:
- DIABLO (PMID 33383311)

The compound results in decreased import of protein:
- OTC (PMID 11161710)

The compound results in decreased metabolism of protein:
- OTC (PMID 11161710)

The compound results in decreased degradation of protein mutant form:
- SOD1 (PMID 11590119)

The compound results in increased degradation of protein:
- SQSTM1 (PMID 20929985)

Interactions in context:
- AAAS protein affects the susceptibility to the compound (PMID 23315990, 25867024)
- ABCB1 protein affects the reaction [Doxorubicin results in decreased susceptibility to the compound] (PMID 23220037)
- ABCB1 protein results in increased export of and results in decreased susceptibility to the compound (PMID 25015657)
- [Doxorubicin results in increased expression of ABCB1 protein] which results in decreased susceptibility to the compound (PMID 23220037)
- valspodar inhibits the reaction [ABCB1 protein results in increased export of the compound] (PMID 25015657)
- ABCC1 protein promotes the reaction [cycloartenyl ferulate results in increased transport of and results in decreased abundance of the compound] (PMID 26358524)
- cycloartenyl ferulate inhibits the reaction [the compound results in decreased expression of ABCC1 protein] (PMID 26358524)
- SNCA protein inhibits the reaction [the compound results in decreased activity of ACO2 protein] (PMID 15234109)
- CMA1 protein promotes the reaction [the compound results in increased expression of ACTA2 protein] (PMID 19969051)
- HIF1A protein affects the reaction [the compound results in increased expression of ACTA2 protein] (PMID 26781174)
- HPGD protein inhibits the reaction [the compound results in increased expression of ACTA2 protein] (PMID 35817254)
- MIR17 mRNA inhibits the reaction [the compound results in increased expression of ACTA2 mRNA] (PMID 34364922)
- MIR26B mRNA affects the reaction [MKLN1 mRNA alternative form promotes the reaction [the compound results in decreased expression of ACTA2 protein]] (PMID 38460002)
- MKLN1 mRNA alternative form promotes the reaction [the compound results in increased expression of ACTA2 protein] (PMID 38460002)
- ADIPOQ protein inhibits the reaction [the compound results in increased expression of COL3A1 mRNA] (PMID 25945502)
- ADIPOQ protein promotes the reaction [the compound results in increased expression of ADIPOR1 mRNA] (PMID 25945502)
- ADIPOQ protein promotes the reaction [the compound results in increased expression of ADIPOR1 protein] (PMID 25945502)
- ADIPOR1 protein promotes the reaction [ADIPOQ protein inhibits the reaction [the compound results in increased expression of COL3A1 mRNA]] (PMID 25945502)
- ADIPOR1 protein inhibits the reaction [the compound results in increased expression of ADIPOR2 mRNA] (PMID 25945502)
- ADIPOR1 protein inhibits the reaction [the compound results in increased expression of ADIPOR2 protein] (PMID 25945502)
- AGT protein modified form promotes the reaction [the compound results in increased expression of TGFB1 protein] (PMID 19969051)
- CMA1 protein promotes the reaction [the compound results in increased expression of AGT protein modified form] (PMID 19969051)
- tricarbonylchloro(glycinato)ruthenium(II) inhibits the reaction [the compound results in increased expression of AGT protein] (PMID 33737140)
- AIFM1 protein inhibits the reaction [the compound results in decreased reduction of Glutathione] (PMID 15316071)
- AIFM1 protein promotes the reaction [the compound results in decreased reduction of Adenine Nucleotides] (PMID 15316071)
- ARL6IP5 protein affects the reaction [the compound affects the phosphorylation of AKT1 protein] (PMID 28428137)
- DNAJC3 protein inhibits the reaction [the compound results in decreased expression of AKT1 mRNA] (PMID 31966674)
- DNAJC3 protein inhibits the reaction [the compound results in decreased phosphorylation of AKT1 protein] (PMID 31966674)
- APEH protein results in decreased susceptibility to the compound (PMID 12727222)
- APEX1 gene SNP affects the susceptibility to the compound (PMID 28460087)
- the compound affects the expression of and results in increased degradation of APOA1 mRNA (PMID 9169468)
- APOD protein results in decreased susceptibility to the compound (PMID 18458334, 21688324)
- [Celecoxib co-treated with the compound] results in increased expression of APOD mRNA (PMID 33160981)
- the compound results in increased uptake of and affects the localization of APOD protein (PMID 28182653)
- pyrazolanthrone inhibits the reaction [the compound results in increased expression of APOD mRNA] (PMID 21688324)
- pyrazolanthrone inhibits the reaction [the compound results in increased expression of APOD protein] (PMID 21688324)
- APP protein results in increased susceptibility to the compound (PMID 23827522)
- Carnitine promotes the reaction [the compound deficiency inhibits the reaction [the compound promotes the reaction [APP protein binds to APP protein]]] (PMID 33290254)
- Curcumin inhibits the reaction [the compound results in increased expression of APP mRNA] (PMID 27793699)
- Curcumin inhibits the reaction [the compound results in increased expression of APP protein] (PMID 27793699)
- the compound deficiency inhibits the reaction [the compound promotes the reaction [APP protein binds to APP protein]] (PMID 33290254)
- the compound promotes the reaction [APP protein binds to APP protein] (PMID 33290254)
- ARL6IP5 protein affects the reaction [the compound affects the expression of NFE2L2 protein] (PMID 28428137)
- ARL6IP5 protein affects the reaction [the compound affects the phosphorylation of MAPK1 protein] (PMID 28428137)
- ARL6IP5 protein affects the reaction [the compound affects the phosphorylation of MAPK3 protein] (PMID 28428137)
- ATG5 protein affects the reaction [the compound results in increased expression of [ATG5 protein binds to ATG12 protein]] (PMID 22982048)
- the compound results in increased expression of [ATG5 protein binds to ATG12 protein] (PMID 22982048)
- ATG5 protein affects the reaction [the compound results in increased expression of LAMP1 protein] (PMID 22982048)
- ATG5 protein affects the reaction [the compound results in increased expression of MAP1LC3A protein] (PMID 22982048)
- ATG5 protein affects the susceptibility to the compound (PMID 22982048, 23997112)
- [ATG5 protein affects the susceptibility to the compound] which affects the abundance of Lipofuscin (PMID 22982048)
- ATG5 protein promotes the reaction [the compound results in increased cleavage of and results in increased activity of CASP3 protein] (PMID 23997112)
- WNT1 protein inhibits the reaction [the compound results in increased expression of ATG5 mRNA] (PMID 30171970)
- ATP13A2 protein results in increased susceptibility to the compound (PMID 22265822)
- [ATP13A2 protein results in increased susceptibility to the compound] which results in increased abundance of Reactive Oxygen Species (PMID 22265822)
- ATP6V0A1 protein affects the reaction [the compound results in increased expression of MAP1LC3A protein] (PMID 22982048)
- ATP7A protein promotes the reaction [the compound results in increased chemical synthesis of Hydrogen Peroxide] (PMID 29058724)
- ATP7A protein results in increased susceptibility to the compound (PMID 29058724)
- WNT1 protein inhibits the reaction [the compound results in decreased expression of AXIN1 mRNA] (PMID 30171970)
- BAK1 protein affects the susceptibility to the compound (PMID 18056701, 18266926)
- LGK974 inhibits the reaction [the compound results in increased expression of BAK1 protein] (PMID 30205152)
- Maneb inhibits the reaction [BAK1 protein affects the susceptibility to the compound] (PMID 18266926)
- [the compound co-treated with Maneb] results in increased expression of BAK1 protein (PMID 18266926)
- the compound inhibits the reaction [BAK1 protein affects the susceptibility to Maneb] (PMID 18266926)
- Acetylcysteine inhibits the reaction [the compound results in increased expression of BAX mRNA] (PMID 32527420)
- BAX protein affects the susceptibility to [the compound co-treated with Maneb] (PMID 18266926)
- Curcumin inhibits the reaction [the compound results in increased expression of BAX protein] (PMID 27793699)
- DNAJC3 protein affects the reaction [the compound results in increased expression of BAX protein] (PMID 31966674)
- DNAJC3 protein inhibits the reaction [the compound results in increased expression of BAX mRNA] (PMID 31966674)
- DNAJC3 protein inhibits the reaction [the compound results in increased expression of BAX protein] (PMID 31966674)
- Emulsions promotes the reaction [Quercetin inhibits the reaction [the compound results in increased expression of BAX mRNA]] (PMID 32527420)
- [Lithium Chloride results in increased abundance of Lithium] inhibits the reaction [the compound results in increased expression of BAX mRNA] (PMID 26074776)
- [Lithium Chloride results in increased abundance of Lithium] inhibits the reaction [the compound results in increased expression of BAX protein] (PMID 26074776)
- Mn(III) 5,10,15,20-tetrakis(N-methylpyridinium-2-yl)porphyrin inhibits the reaction [the compound results in increased expression of BAX protein] (PMID 30185695)
- [the compound co-treated with Maneb] results in increased expression of BAX protein (PMID 18266926)
- Quercetin inhibits the reaction [the compound results in increased expression of BAX mRNA] (PMID 32527420)
- salvin inhibits the reaction [the compound results in increased expression of BAX protein] (PMID 26686574)
- WNT1 protein inhibits the reaction [the compound results in increased expression of BAX mRNA] (PMID 30171970)
- WNT1 protein inhibits the reaction [the compound results in increased expression of BAX protein] (PMID 30171970)
- 3-(4-(morpholin-4-yl)-7H-pyrrolo(2,3-d)pyrimidin-5-yl)benzonitrile inhibits the reaction [[the compound co-treated with Maneb] results in increased expression of BBC3 protein] (PMID 34897981)
- [the compound co-treated with Maneb] results in increased expression of BBC3 protein (PMID 34897981)
- Plant Extracts inhibits the reaction [[the compound co-treated with Maneb] results in increased expression of BBC3 protein] (PMID 34897981)
- Acetylcysteine inhibits the reaction [the compound results in decreased expression of BCL2 mRNA] (PMID 32527420)
- BCL2 protein results in decreased susceptibility to the compound (PMID 15475374)
- DNAJC3 protein promotes the reaction [the compound results in increased expression of BCL2 mRNA] (PMID 31966674)
- Emulsions promotes the reaction [Quercetin inhibits the reaction [the compound results in decreased expression of BCL2 mRNA]] (PMID 32527420)
- [Lithium Chloride results in increased abundance of Lithium] promotes the reaction [the compound results in increased expression of BCL2 mRNA] (PMID 26074776)
- Mn(III) 5,10,15,20-tetrakis(N-methylpyridinium-2-yl)porphyrin inhibits the reaction [the compound results in decreased expression of BCL2 protein] (PMID 30185695)
- [the compound co-treated with [Lithium Chloride results in increased abundance of Lithium]] results in increased expression of BCL2 protein (PMID 26074776)
- Quercetin inhibits the reaction [the compound results in decreased expression of BCL2 mRNA] (PMID 32527420)
- salvin inhibits the reaction [the compound results in decreased expression of BCL2 protein] (PMID 26686574)
- WNT1 protein inhibits the reaction [the compound results in decreased expression of BCL2 protein] (PMID 30171970)
- [the compound co-treated with Maneb] results in increased expression of BCL2A1 protein (PMID 18266926)
- [the compound co-treated with Maneb] results in increased expression of BCL2L11 protein (PMID 18266926)
- [Lithium Chloride results in increased abundance of Lithium] inhibits the reaction [the compound results in decreased expression of BDNF mRNA] (PMID 26074776)
- [Lithium Chloride results in increased abundance of Lithium] inhibits the reaction [the compound results in decreased secretion of BDNF protein] (PMID 26074776)
- MT2A protein inhibits the reaction [the compound results in decreased expression of BDNF mRNA] (PMID 34623211)
- [the compound co-treated with MAP3K5 protein] results in increased expression of BECN1 protein (PMID 20929985)
- salubrinal promotes the reaction [[the compound co-treated with MAP3K5 protein] results in increased expression of BECN1 protein] (PMID 20929985)
- Sirolimus inhibits the reaction [the compound results in decreased expression of BECN1 protein] (PMID 32306690)
- WNT1 protein inhibits the reaction [the compound results in increased expression of BECN1 mRNA] (PMID 30171970)
- [Maneb co-treated with the compound] results in increased expression of BID protein (PMID 18266926)
- [the compound co-treated with Maneb] results in increased expression of BIK protein (PMID 18266926)
- BNIP3 protein affects the susceptibility to the compound (PMID 18056701)
- [BNIP3 protein co-treated with PINK1 protein] affects the reaction [the compound results in increased expression of COX2 protein] (PMID 37028639)
- [BNIP3 protein co-treated with PINK1 protein] affects the reaction [the compound results in increased expression of TLR9 protein] (PMID 37028639)
- Melatonin promotes the reaction [the compound results in increased expression of BNIP3 protein] (PMID 37028639)
- [PINK1 protein co-treated with BNIP3 protein] affects the reaction [Melatonin promotes the reaction [the compound results in increased expression of BNIP3 protein]] (PMID 37028639)
- [PINK1 protein co-treated with BNIP3 protein] affects the reaction [Melatonin promotes the reaction [the compound results in increased expression of PINK1 protein]] (PMID 37028639)
- BRCA1 protein results in decreased susceptibility to the compound (PMID 15520196)
- calpeptin inhibits the reaction [the compound results in increased activity of CAPN1 protein] (PMID 24509835)
- 2-(4-morpholinyl)-8-phenyl-4H-1-benzopyran-4-one inhibits the reaction [salvin inhibits the reaction [the compound results in increased activity of CASP3 protein]] (PMID 26686574)
- 3-(4-(morpholin-4-yl)-7H-pyrrolo(2,3-d)pyrimidin-5-yl)benzonitrile inhibits the reaction [[the compound co-treated with Maneb] results in increased expression of CASP3 protein modified form] (PMID 34897981)
- 3-methyladenine promotes the reaction [the compound results in increased activity of CASP3 protein] (PMID 17341480)
- Acetylcysteine inhibits the reaction [[the compound co-treated with Maneb] results in increased expression of CASP3 protein modified form] (PMID 34897981)
- Acetylcysteine inhibits the reaction [the compound results in increased activity of CASP3 protein] (PMID 31381934, 33592258)
- Ascorbic Acid inhibits the reaction [the compound results in increased activity of CASP3 protein] (PMID 33592258)
- aspirin eugenol ester inhibits the reaction [the compound results in increased activity of CASP3 protein] (PMID 33592258)
- benzyloxycarbonyl-valyl-alanyl-aspartic acid analog inhibits the reaction [the compound results in increased activity of CASP3 protein] (PMID 22987761)
- CAT protein inhibits the reaction [the compound results in increased activity of CASP3 protein] (PMID 24866057)
- GHRL protein inhibits the reaction [the compound results in increased activity of CASP3 protein] (PMID 31381934)
- LGK974 inhibits the reaction [the compound results in increased cleavage of CASP3 protein] (PMID 30205152)
- [Lithium Chloride results in increased abundance of Lithium] inhibits the reaction [the compound results in increased activity of CASP3 protein] (PMID 26074776)
- [Mifepristone co-treated with NFE2L2 protein] inhibits the reaction [the compound results in increased expression of CASP3 mRNA] (PMID 22736252)
- Mn(III) 5,10,15,20-tetrakis(N-methylpyridinium-2-yl)porphyrin inhibits the reaction [the compound results in increased activity of CASP3 protein] (PMID 30185695)
- oren gedoku to inhibits the reaction [the compound results in increased cleavage of CASP3 protein] (PMID 33383311)
- [the compound co-treated with Maneb] results in increased expression of CASP3 protein modified form (PMID 34897981)
- the compound promotes the reaction [Trientine results in increased activity of CASP3 protein] (PMID 11369509)
- the compound results in increased cleavage of and results in increased activity of CASP3 protein (PMID 23997112)
- Phloretin inhibits the reaction [SYT1 protein inhibits the reaction [the compound results in increased cleavage of CASP3 protein]] (PMID 39059605)

Compound: Paraquat (MeSH D010269)
